EC 2.3.1.157: glucosamine-1-phosphate N-acetyltransferase (BRENDA) (part 3 of 6)
Reaction: acetyl-CoA + alpha-D-glucosamine 1-phosphate = CoA + N-acetyl-alpha-D-glucosamine 1-phosphate

Ki:
- inhibition kinetics, overview; Mycobacterium tuberculosis [Rani 2015]
- inhibition kinetics, ping pong bisubstrate rate, overview; Haemophilus influenzae [Buurman 2011]
- inhibition modes and kinetics, overview; Escherichia coli, Haemophilus influenzae [Sharma 2015, Sharma 2016a]
- 0.00901 mM for (5Z)-5-(furan-3-ylmethylidene)-1-(4-methoxyphenyl)-2-thioxodihydropyrimidine-4,6(1H,5H)-dione (pH 7.5, 37°C, recombinant enzyme); Mycobacterium tuberculosis [Rani 2015]
- 0.0186 mM for (5Z)-2-imino-5-[(2E)-3-(5-nitrofuran-2-yl)prop-2-en-1-ylidene]-1,3-thiazolidin-4-one (pH 7.5, 37°C, recombinant enzyme); Mycobacterium tuberculosis [Rani 2015]
- 0.0388 mM for (5E)-1-(3,5-dimethylphenyl)-5-(furan-2-ylmethylidene)pyrimidine-2,4,6(1H,3H,5H)-trione (pH 7.5, 37°C, recombinant enzyme); Mycobacterium tuberculosis [Rani 2015]
- 0.04029 mM for terreic acid (pH 7.6, 37°C, versus acetyl-CoA); Escherichia coli [Sharma 2016a]
- 0.04194 mM for terreic acid (pH 7.6, 37°C, versus alpha-D-glucosamine 1-phosphate); Escherichia coli [Sharma 2016a]
- 0.042 mM for terreic acid (pH 7.3, 37°C, substrate alpha-D-glucosamine 1-phosphate); Escherichia coli [Sharma 2016a]
- 0.0652 mM for 4-[[(2,6-dimethoxybenzoyl)oxy]imino]cyclohexa-2,5-dien-1-one (pH 7.5, 37°C, recombinant enzyme); Mycobacterium tuberculosis [Rani 2015]

IC50:
- 0.000007 mM for 4-[[2,4-dimethoxy-5-(10H-phenoxazin-10-ylsulfonyl)phenyl]amino]-4-oxobutanoic acid (pH 7.2, temperature not specified in the publication); Escherichia coli [Buurman 2011]
- 0.00001 mM for (1R,2R)-2-[[5-(acridin-10(9H)-ylsulfonyl)-2,4-dimethoxyphenyl]carbamoyl]-3-methylcyclopropanecarboxylic acid (pH and temperature not specified in the publication); Haemophilus influenzae [Stokes 2012]
- 0.00001 mM for (2E)-4-[[2,4-dimethoxy-5-(10H-phenoxazin-10-ylsulfonyl)phenyl]amino]-4-oxobut-2-enoic acid (pH 7.6, 30°C, recombinant His6-tagged enzyme); Escherichia coli [Mehra 2014]
- 0.00001 mM for 4-[[2,4-dimethoxy-5-(10H-phenoxazin-10-ylsulfonyl)phenyl]amino]-4-oxobutanoic acid (pH 7.6, 30°C, recombinant His6-tagged enzyme); Escherichia coli [Mehra 2014]
- 0.00001 mM for 4-[[2,4-dimethoxy-5-(10H-phenoxazin-10-ylsulfonyl)phenyl]amino]-4-oxobutanoic acid (pH and temperature not specified in the publication); Escherichia coli [Stokes 2012]
- 0.000018 mM for 4-([5-[(4-aminophenyl)(phenyl)sulfamoyl]-2,4-dimethoxyphenyl]amino)-4-oxobutanoic acid (pH 7.2, temperature not specified in the publication); Escherichia coli [Buurman 2011]
- 0.00002 mM for 4-([5-[(4-aminophenyl)(phenyl)sulfamoyl]-2,4-dimethoxyphenyl]amino)-4-oxobutanoic acid (pH and temperature not specified in the publication); Escherichia coli [Stokes 2012]
- 0.00002 mM for 4-[[2,4-dimethoxy-5-(10H-phenoxazin-10-ylsulfonyl)phenyl]amino]-4-oxobutanoic acid (pH and temperature not specified in the publication); Haemophilus influenzae [Stokes 2012]
- 0.000023 mM for 4-[[2,4-dimethoxy-5-(10H-phenoxazin-10-ylsulfonyl)phenyl]amino]-4-oxobutanoic acid (pH 7.2, temperature not specified in the publication); Haemophilus influenzae [Buurman 2011]
- 0.00003 mM for (1R,2R)-2-[[5-(acridin-10(9H)-ylsulfonyl)-2,4-dimethoxyphenyl]carbamoyl]-3-methylcyclopropanecarboxylic acid (pH and temperature not specified in the publication); Escherichia coli [Stokes 2012]
- 0.00003 mM for (1R,2R)-2-[[5-(acridin-10(9H)-ylsulfonyl)-4-hydroxy-2-methoxyphenyl]carbamoyl]-3-methylcyclopropanecarboxylic acid (pH and temperature not specified in the publication); Haemophilus influenzae [Stokes 2012]
- 0.00003 mM for 4-[[5-(dibenzo[b,f][1,4]oxazepin-10(11H)-ylsulfonyl)-2,4-dimethoxyphenyl]amino]-4-oxobutanoic acid (pH and temperature not specified in the publication); Escherichia coli [Stokes 2012]
- 0.00003 mM for N-[5-(acridin-10(9H)-ylsulfonyl)-2,4-dimethoxyphenyl]-2-(2-fluoropyridin-4-yl)acetamide (pH and temperature not specified in the publication); Haemophilus influenzae [Stokes 2012]
- 0.00003 mM for N-[5-(acridin-10(9H)-ylsulfonyl)-2,4-dimethoxyphenyl]-2-(pyridin-4-yl)acetamide (pH and temperature not specified in the publication); Haemophilus influenzae [Stokes 2012]
- 0.00004 mM for 4-([2,4-dimethoxy-5-[naphthalen-2-yl(phenyl)sulfamoyl]phenyl]amino)-4-oxobutanoic acid (pH and temperature not specified in the publication); Escherichia coli [Stokes 2012]
- 0.00004 mM for 4-([5-[bis(4-methylphenyl)sulfamoyl]-2,4-dimethoxyphenyl]amino)-4-oxobutanoic acid (pH and temperature not specified in the publication); Escherichia coli [Stokes 2012]
- 0.00004 mM for 4-[[5-(diphenylsulfamoyl)-2,4-dimethoxyphenyl]amino]-4-oxobutanoic acid (pH and temperature not specified in the publication); Escherichia coli [Stokes 2012]
- 0.00005 mM for 4-[[4-hydroxy-2-methoxy-5-(1,2,3,4-tetrahydroquinolin-2-ylsulfonyl)phenyl]amino]-4-oxobutanoic acid (pH and temperature not specified in the publication); Escherichia coli [Stokes 2012]
- 0.000058 mM for 4-([4-hydroxy-2-methoxy-5-[(2-methyl-3,4-dihydroquinolin-1(2H)-yl)sulfonyl]phenyl]amino)-4-oxobutanoic acid (pH 7.2, temperature not specified in the publication); Escherichia coli [Buurman 2011]
- 0.00006 mM for (1R,2R)-2-[[5-(acridin-10(9H)-ylsulfonyl)-4-hydroxy-2-methoxyphenyl]carbamoyl]-3-methylcyclopropanecarboxylic acid (pH and temperature not specified in the publication); Escherichia coli [Stokes 2012]
- 0.00006 mM for N-[5-(acridin-10(9H)-ylsulfonyl)-2,4-dimethoxyphenyl]-2-(pyridin-4-yl)acetamide (pH and temperature not specified in the publication); Escherichia coli [Stokes 2012]
- 0.00008 mM for 4-[[5-(dibenzo[b,f][1,4]oxazepin-10(11H)-ylsulfonyl)-2,4-dimethoxyphenyl]amino]-4-oxobutanoic acid (pH and temperature not specified in the publication); Haemophilus influenzae [Stokes 2012]
- 0.00009 mM for 4-([2,4-dimethoxy-5-[(2-methyl-3,4-dihydroquinolin-1(2H)-yl)sulfonyl]phenyl]amino)-4-oxobutanoic acid (pH 7.35, 22°C); Escherichia coli [Green 2012]
- 0.00009 mM for 4-[[2,4-dimethoxy-5-(10H-phenothiazin-10-ylsulfonyl)phenyl]amino]-4-oxobutanoic acid (pH and temperature not specified in the publication); Escherichia coli [Stokes 2012]
- 0.00009 mM for N-[5-(acridin-10(9H)-ylsulfonyl)-2,4-dimethoxyphenyl]-2-(2-fluoropyridin-4-yl)acetamide (pH and temperature not specified in the publication); Escherichia coli [Stokes 2012]
- 0.0001 mM for [[2-([2,4-dimethoxy-5-[(2-methyl-3,4-dihydroquinolin-1(2H)-yl)sulfonyl]phenyl]amino)-2-oxoethyl]sulfanyl]acetic acid (pH 7.35, 22°C); Escherichia coli [Green 2012]
- 0.0002 mM for [2-([2,4-dimethoxy-5-[(2-methyl-3,4-dihydroquinolin-1(2H)-yl)sulfonyl]phenyl]amino)-2-oxoethoxy]acetic acid (pH 7.35, 22°C); Escherichia coli [Green 2012]
- 0.0002 mM for [[2-([2,4-dimethoxy-5-[(2-methyl-3,4-dihydroquinolin-1(2H)-yl)sulfonyl]phenyl]amino)-2-oxoethyl]sulfanyl]acetic acid (pH 7.35, 22°C); Haemophilus influenzae [Green 2012]
- 0.00025 mM for 4-[(5-[[2-(4-[[(carboxyacetyl)oxy]methyl]piperidin-1-yl)benzyl]sulfamoyl]-2,4-dimethoxyphenyl)amino]-4-oxobutanoic acid (pH 7.35, 22°C); Escherichia coli [Green 2012]
- 0.00028 mM for 4-([4-hydroxy-2-methoxy-5-[(2-methyl-3,4-dihydroquinolin-1(2H)-yl)sulfonyl]phenyl]amino)-4-oxobutanoic acid (pH 7.2, temperature not specified in the publication); Haemophilus influenzae [Buurman 2011]
- 0.00028 mM for 4-[[4-hydroxy-2-methoxy-5-(1,2,3,4-tetrahydroquinolin-2-ylsulfonyl)phenyl]amino]-4-oxobutanoic acid (pH and temperature not specified in the publication); Haemophilus influenzae [Stokes 2012]
- 0.0003 mM for [2-([2,4-dimethoxy-5-[(2-methyl-3,4-dihydroquinolin-1(2H)-yl)sulfonyl]phenyl]amino)-2-oxoethoxy]acetic acid (pH 7.35, 22°C); Haemophilus influenzae [Green 2012]
- 0.00032 mM for 4-([5-[bis(4-methylphenyl)sulfamoyl]-2,4-dimethoxyphenyl]amino)-4-oxobutanoic acid (pH and temperature not specified in the publication); Haemophilus influenzae [Stokes 2012]
- 0.00037 mM for 4-[[2,4-dimethoxy-5-(10H-phenothiazin-10-ylsulfonyl)phenyl]amino]-4-oxobutanoic acid (pH and temperature not specified in the publication); Haemophilus influenzae [Stokes 2012]
- 0.00038 mM for (1R,2R)-2-[[4-hydroxy-2-methoxy-5-(1,2,3,4-tetrahydroquinolin-2-ylsulfonyl)phenyl]carbamoyl]-3-methylcyclopropanecarboxylic acid (pH and temperature not specified in the publication); Haemophilus influenzae [Stokes 2012]
- 0.0004 mM for (1R,2R)-2-[[2,4-dimethoxy-5-(1,2,3,4-tetrahydroquinolin-2-ylsulfonyl)phenyl]carbamoyl]-3-methylcyclopropanecarboxylic acid (pH and temperature not specified in the publication); Escherichia coli [Stokes 2012]
- 0.0004 mM for 4-([5-[(4-aminophenyl)(phenyl)sulfamoyl]-2,4-dimethoxyphenyl]amino)-4-oxobutanoic acid (pH 7.2, temperature not specified in the publication); Haemophilus influenzae [Buurman 2011]
- 0.0004 mM for 4-([5-[(4-aminophenyl)(phenyl)sulfamoyl]-2,4-dimethoxyphenyl]amino)-4-oxobutanoic acid (pH and temperature not specified in the publication); Haemophilus influenzae [Stokes 2012]
- 0.0004 mM for 4-[[5-([2-[4-(carboxymethyl)piperidin-1-yl]benzyl]sulfamoyl)-2,4-dimethoxyphenyl]amino]-4-oxobutanoic acid (pH 7.35, 22°C); Escherichia coli [Green 2012]
- 0.00043 mM for N-[2,4-dimethoxy-5-(1,2,3,4-tetrahydroquinolin-2-ylsulfonyl)phenyl]-3-(2H-tetrazol-5-yl)propanamide (pH and temperature not specified in the publication); Escherichia coli [Stokes 2012]
- 0.00048 mM for (1R,2R)-2-[[4-hydroxy-2-methoxy-5-(1,2,3,4-tetrahydroquinolin-2-ylsulfonyl)phenyl]carbamoyl]-3-methylcyclopropanecarboxylic acid (pH and temperature not specified in the publication); Escherichia coli [Stokes 2012]
- 0.0005 mM for (2E)-4-([2,4-dimethoxy-5-[(2-methyl-3,4-dihydroquinolin-1(2H)-yl)sulfonyl]phenyl]amino)-4-oxobut-2-enoic acid (pH 7.35, 22°C); Escherichia coli [Green 2012]
- 0.0005 mM for 1-(2-[[([5-[(3-carboxypropanoyl)amino]-2,4-dimethoxyphenyl]sulfonyl)amino]methyl]phenyl)piperidine-4-carboxylic acid (pH 7.35, 22°C); Escherichia coli [Green 2012]
- 0.0005 mM for 4-[(5-[[2-(4-[[(carboxyacetyl)oxy]methyl]piperidin-1-yl)benzyl]sulfamoyl]-2,4-dimethoxyphenyl)amino]-4-oxobutanoic acid (pH 7.35, 22°C); Haemophilus influenzae, Streptococcus pneumoniae [Green 2012]
- 0.0005 mM for N-([2,4-dimethoxy-5-[(2-methyl-3,4-dihydroquinolin-1(2H)-yl)sulfonyl]phenyl]carbamothioyl)glycine (pH 7.35, 22°C); Escherichia coli [Green 2012]
- 0.0005 mM for N-([2,4-dimethoxy-5-[(2-methyl-3,4-dihydroquinolin-1(2H)-yl)sulfonyl]phenyl]carbamoyl)glycine (pH 7.35, 22°C); Escherichia coli [Green 2012]
- 0.00051 mM for (1R,2R)-2-[[2,4-dimethoxy-5-(1,2,3,4-tetrahydroquinolin-2-ylsulfonyl)phenyl]carbamoyl]-3-methylcyclopropanecarboxylic acid (pH and temperature not specified in the publication); Haemophilus influenzae [Stokes 2012]
- 0.00052 mM for N-[2,4-dimethoxy-5-(1,2,3,4-tetrahydroquinolin-2-ylsulfonyl)phenyl]-2-(2-fluoropyridin-4-yl)acetamide (pH and temperature not specified in the publication); Haemophilus influenzae [Stokes 2012]
- 0.00054 mM for N-[2,4-dimethoxy-5-(10H-phenoxazine-10-sulfonyl)phenyl]-2-(pyridin-4-yl)acetamide (pH 7.3, 37°C); Escherichia coli [Sharma 2016b]
- 0.0006 mM for 4-([2,4-dimethoxy-5-[(2-methyl-3,4-dihydroquinolin-1(2H)-yl)sulfonyl]phenyl]amino)-4-oxobutanoic acid (pH 7.35, 22°C); Haemophilus influenzae [Green 2012]
- 0.0006 mM for N-[2,4-dimethoxy-5-(1,2,3,4-tetrahydroquinolin-2-ylsulfonyl)phenyl]-3-(2H-tetrazol-5-yl)propanamide (pH and temperature not specified in the publication); Haemophilus influenzae [Stokes 2012]
- 0.00067 mM for 2-(2-cyanopyridin-4-yl)-N-[2,4-dimethoxy-5-(1,2,3,4-tetrahydroquinolin-2-ylsulfonyl)phenyl]acetamide (pH and temperature not specified in the publication); Haemophilus influenzae [Stokes 2012]
- 0.00068 mM for 2-(2-cyanopyridin-4-yl)-N-[2,4-dimethoxy-5-(1,2,3,4-tetrahydroquinolin-2-ylsulfonyl)phenyl]acetamide (pH and temperature not specified in the publication); Escherichia coli [Stokes 2012]
- 0.0008 mM for N-[2,4-dimethoxy-5-(1,2,3,4-tetrahydroquinolin-2-ylsulfonyl)phenyl]-2-(2-fluoropyridin-4-yl)acetamide (pH and temperature not specified in the publication); Escherichia coli [Stokes 2012]
- 0.00083 mM for 4-([2,4-dimethoxy-5-[naphthalen-2-yl(phenyl)sulfamoyl]phenyl]amino)-4-oxobutanoic acid (pH and temperature not specified in the publication); Haemophilus influenzae [Stokes 2012]
- 0.0009 mM for 2'-[[([5-[(3-carboxypropanoyl)amino]-2,4-dimethoxyphenyl]sulfonyl)amino]methyl]biphenyl-4-carboxylic acid (pH 7.35, 22°C); Escherichia coli [Green 2012]
- 0.00091 mM for 4-[[5-(diphenylsulfamoyl)-2,4-dimethoxyphenyl]amino]-4-oxobutanoic acid (pH and temperature not specified in the publication); Haemophilus influenzae [Stokes 2012]
- 0.001 mM for 1-(2-[[([5-[(3-carboxypropanoyl)amino]-2,4-dimethoxyphenyl]sulfonyl)amino]methyl]phenyl)piperidine-4-carboxylic acid (pH 7.35, 22°C); Haemophilus influenzae [Green 2012]
- 0.001 mM for N-([2,4-dimethoxy-5-[(2-methyl-3,4-dihydroquinolin-1(2H)-yl)sulfonyl]phenyl]carbamothioyl)glycine (pH 7.35, 22°C); Haemophilus influenzae [Green 2012]
- 0.001 mM for N-[2,4-dimethoxy-5-[(2-methyl-3,4-dihydroquinolin-1(2H)-yl)sulfonyl]phenyl]-2-(pyridin-4-ylsulfanyl)acetamide (pH 7.35, 22°C); Escherichia coli [Green 2012]
- 0.0014 mM for 5,7-dichloro-2-hydrazinylquinolin-8-ol (pH 7.3, 37°C); Escherichia coli [Sharma 2016b]
- 0.0014 mM for 5,7-dichloro-2-hydrazinylquinolin-8-ol (pH 7.6, 30°C, recombinant His6-tagged enzyme); Escherichia coli [Sharma 2015]
- 0.0014 mM for 5,7-dichloro-2-hydrazinylquinolin-8-ol (pH not specified in the publication, temperature not specified in the publication); Escherichia coli [Sharma 2015]
- 0.0015 mM for N-[2,4-dimethoxy-5-[(2-methyl-3,4-dihydroquinolin-1(2H)-yl)sulfonyl]phenyl]acetamide (pH 7.35, 22°C); Escherichia coli [Green 2012]
- 0.002 mM for (2E)-4-([2,4-dimethoxy-5-[(2-methyl-3,4-dihydroquinolin-1(2H)-yl)sulfonyl]phenyl]amino)-4-oxobut-2-enoic acid (pH 7.35, 22°C); Haemophilus influenzae [Green 2012]
- 0.002 mM for 1-(2-[[([5-[(3-carboxypropanoyl)amino]-2,4-dimethoxyphenyl]sulfonyl)amino]methyl]phenyl)piperidine-4-carboxylic acid (pH 7.35, 22°C); Streptococcus pneumoniae [Green 2012]
- 0.002 mM for 2-([2,4-dimethoxy-5-[(2-methyl-3,4-dihydroquinolin-1(2H)-yl)sulfonyl]phenyl]amino)-2-oxoethyl acetate (pH 7.35, 22°C); Haemophilus influenzae, Escherichia coli [Green 2012]
- 0.002 mM for 4-[[5-([2-[4-(carboxymethyl)piperidin-1-yl]benzyl]sulfamoyl)-2,4-dimethoxyphenyl]amino]-4-oxobutanoic acid (pH 7.35, 22°C); Streptococcus pneumoniae [Green 2012]
- 0.002 mM for N-[2,4-dimethoxy-5-[(2-methyl-2,3-dihydro-1H-indol-1-yl)sulfonyl]phenyl]acetamide (pH 7.35, 22°C); Escherichia coli [Green 2012]
- 0.002 mM for N-[2,4-dimethoxy-5-[phenyl(propan-2-yl)sulfamoyl]phenyl]acetamide (pH 7.35, 22°C); Escherichia coli [Green 2012]
- 0.0021 mM for N-[2,4-dimethoxy-5-[(2-methyl-3,4-dihydroquinolin-1(2H)-yl)sulfonyl]phenyl]acetamide (pH 7.2, temperature not specified in the publication); Escherichia coli [Buurman 2011]
- 0.003 mM for 4-[(2,4-dimethoxy-5-[[2-(piperidin-1-yl)benzyl]sulfamoyl]phenyl)amino]-4-oxobutanoic acid (pH 7.35, 22°C); Escherichia coli [Green 2012]
- 0.003 mM for 4-[[5-([2-[4-(carboxymethyl)piperidin-1-yl]benzyl]sulfamoyl)-2,4-dimethoxyphenyl]amino]-4-oxobutanoic acid (pH 7.35, 22°C); Haemophilus influenzae [Green 2012]
- 0.003 mM for 4-[[5-([2-[4-(hydroxymethyl)piperidin-1-yl]benzyl]sulfamoyl)-2,4-dimethoxyphenyl]amino]-4-oxobutanoic acid (pH 7.35, 22°C); Escherichia coli [Green 2012]
- 0.003 mM for N-[2,4-dimethoxy-5-[(2-methyl-3,4-dihydroquinolin-1(2H)-yl)sulfonyl]phenyl]acetamide (pH 7.35, 22°C); Haemophilus influenzae [Green 2012]
- 0.003 mM for N-[2,4-dimethoxy-5-[methyl(phenyl)sulfamoyl]phenyl]acetamide (pH 7.35, 22°C); Escherichia coli [Green 2012]
- 0.0033 mM for N-[2,4-dimethoxy-5-[methyl(phenyl)sulfamoyl]phenyl]acetamide (pH 7.2, temperature not specified in the publication); Escherichia coli [Buurman 2011]
- 0.00372 mM for (5Z)-5-(furan-3-ylmethylidene)-1-(4-methoxyphenyl)-2-thioxodihydropyrimidine-4,6(1H,5H)-dione (versus acetyl-CoA, pH 7.5, 37°C, recombinant enzyme); Mycobacterium tuberculosis [Rani 2015]
- 0.00376 mM for 3-hydrazinylquinoline-2-thiol (pH 7.3, 37°C); Escherichia coli [Sharma 2016b]
- 0.0038 mM for 3-hydrazinylquinoline-2-thiol (pH 7.6, 30°C, recombinant His6-tagged enzyme); Escherichia coli [Sharma 2015]
- 0.004 mM for N-[5-[(2-bromobenzyl)sulfamoyl]-2,4-dimethoxyphenyl]acetamide (pH 7.35, 22°C); Escherichia coli [Green 2012]
- 0.00405 mM for [4-fluoro-3-[(E)-([5-[hydroxy(oxo)azaniumyl]furan-2-yl]methylidene)amino]phenyl](hydroxy)oxoammonium (pH 7.3, 37°C); Escherichia coli [Sharma 2016b]
- 0.0041 mM for (E)-N-(2-fluoro-5-nitrophenyl)-1-(5-nitrofuran-2-yl)methanimine (pH 7.6, 30°C, recombinant His6-tagged enzyme); Escherichia coli [Sharma 2015]
- 0.0047 mM for 4-([4-hydroxy-2-methoxy-5-[(2-methyl-3,4-dihydroquinolin-1(2H)-yl)sulfonyl]phenyl]amino)-4-oxobutanoic acid (pH 7.2, temperature not specified in the publication); Streptococcus pneumoniae [Buurman 2011]
- 0.005 mM for 2'-[[([5-[(3-carboxypropanoyl)amino]-2,4-dimethoxyphenyl]sulfonyl)amino]methyl]biphenyl-4-carboxylic acid (pH 7.35, 22°C); Haemophilus influenzae [Green 2012]
- 0.005 mM for 4-[(2,4-dimethoxy-5-[[2-(piperidin-1-yl)benzyl]sulfamoyl]phenyl)amino]-4-oxobutanoic acid (pH 7.35, 22°C); Haemophilus influenzae [Green 2012]
- 0.005 mM for 4-[[5-([2-[4-(hydroxymethyl)piperidin-1-yl]benzyl]sulfamoyl)-2,4-dimethoxyphenyl]amino]-4-oxobutanoic acid (pH 7.35, 22°C); Streptococcus pneumoniae [Green 2012]
- 0.005 mM for N-([2,4-dimethoxy-5-[(2-methyl-3,4-dihydroquinolin-1(2H)-yl)sulfonyl]phenyl]carbamoyl)glycine (pH 7.35, 22°C); Haemophilus influenzae [Green 2012]
- 0.005 mM for N-[5-[(2-fluorophenyl)sulfamoyl]-2,4-dimethoxyphenyl]acetamide (pH 7.35, 22°C); Escherichia coli [Green 2012]
- 0.0053 mM for (1R,2R)-2-[[5-(acridin-10(9H)-ylsulfonyl)-2,4-dimethoxyphenyl]carbamoyl]-3-methylcyclopropanecarboxylic acid (pH and temperature not specified in the publication); Streptococcus pneumoniae [Stokes 2012]
- 0.0059 mM for (1R,2R)-2-[[2,4-dimethoxy-5-(1,2,3,4-tetrahydroquinolin-2-ylsulfonyl)phenyl]carbamoyl]-3-methylcyclopropanecarboxylic acid (pH and temperature not specified in the publication); Streptococcus pneumoniae [Stokes 2012]
- 0.006 mM for 4-[[5-([2-[4-(hydroxymethyl)piperidin-1-yl]benzyl]sulfamoyl)-2,4-dimethoxyphenyl]amino]-4-oxobutanoic acid (pH 7.35, 22°C); Haemophilus influenzae [Green 2012]
- 0.006 mM for N-[2,4-dimethoxy-5-[(2-methyl-3,4-dihydroquinolin-1(2H)-yl)sulfonyl]phenyl]-2-(pyridin-4-ylsulfanyl)acetamide (pH 7.35, 22°C); Haemophilus influenzae [Green 2012]
- 0.006 mM for N-[2,4-dimethoxy-5-[methyl(phenyl)sulfamoyl]phenyl]acetamide (pH 7.35, 22°C); Haemophilus influenzae [Green 2012]
- 0.00614 mM for (5Z)-5-(furan-3-ylmethylidene)-1-(4-methoxyphenyl)-2-thioxodihydropyrimidine-4,6(1H,5H)-dione (versus alpha-D-glucosamine 1-phosphate, pH 7.5, 37°C, recombinant enzyme); Mycobacterium tuberculosis [Rani 2015]
- 0.0064 mM for N-[2,4-dimethoxy-5-[methyl(phenyl)sulfamoyl]phenyl]acetamide (pH 7.2, temperature not specified in the publication); Haemophilus influenzae [Buurman 2011]
- 0.0078 mM for N-[2,4-dimethoxy-5-[(2-methyl-3,4-dihydroquinolin-1(2H)-yl)sulfonyl]phenyl]acetamide (pH 7.2, temperature not specified in the publication); Haemophilus influenzae [Buurman 2011]
- 0.00784 mM for (1R,2R)-2-[[4-hydroxy-2-methoxy-5-(1,2,3,4-tetrahydroquinolin-2-ylsulfonyl)phenyl]carbamoyl]-3-methylcyclopropanecarboxylic acid (pH and temperature not specified in the publication); Streptococcus pneumoniae [Stokes 2012]
- 0.008 mM for N-[2,4-dimethoxy-5-[(2-methyl-2,3-dihydro-1H-indol-1-yl)sulfonyl]phenyl]acetamide (pH 7.35, 22°C); Haemophilus influenzae [Green 2012]
- 0.0084 mM for 4-([2,4-dimethoxy-5-[naphthalen-2-yl(phenyl)sulfamoyl]phenyl]amino)-4-oxobutanoic acid (pH and temperature not specified in the publication); Streptococcus pneumoniae [Stokes 2012]
- 0.009 mM for N-[2,4-dimethoxy-5-(1,2,3,4-tetrahydroquinolin-2-ylsulfonyl)phenyl]-2-(2-fluoropyridin-4-yl)acetamide (pH and temperature not specified in the publication); Streptococcus pneumoniae [Stokes 2012]
- 0.0099 mM for N-[5-(acridin-10(9H)-ylsulfonyl)-2,4-dimethoxyphenyl]-2-(2-fluoropyridin-4-yl)acetamide (pH and temperature not specified in the publication); Streptococcus pneumoniae [Stokes 2012]
- 0.01 mM for (2E)-4-([2,4-dimethoxy-5-[(2-methyl-3,4-dihydroquinolin-1(2H)-yl)sulfonyl]phenyl]amino)-4-oxobut-2-enoic acid (pH 7.35, 22°C); Streptococcus pneumoniae [Green 2012]
- 0.01 mM for 2-(2-cyanopyridin-4-yl)-N-[2,4-dimethoxy-5-(1,2,3,4-tetrahydroquinolin-2-ylsulfonyl)phenyl]acetamide (pH and temperature not specified in the publication); Streptococcus pneumoniae [Stokes 2012]
- 0.01 mM for 4-[[5-([2-[4-(carboxymethyl)piperidin-1-yl]benzyl]sulfamoyl)-2,4-dimethoxyphenyl]amino]-4-oxobutanoic acid (pH 7.35, 22°C); Staphylococcus aureus [Green 2012]
- 0.01 mM for N-[2,4-dimethoxy-5-[(2-methoxybenzyl)sulfamoyl]phenyl]acetamide (pH 7.35, 22°C); Escherichia coli [Green 2012]
- 0.01 mM for N-[5-[(2-fluorophenyl)sulfamoyl]-2,4-dimethoxyphenyl]acetamide (pH 7.35, 22°C); Haemophilus influenzae [Green 2012]
- 0.012 mM for 4-[(2,4-dimethoxy-5-[[2-(piperidin-1-yl)benzyl]sulfamoyl]phenyl)amino]-4-oxobutanoic acid (pH 7.35, 22°C); Streptococcus pneumoniae [Green 2012]
- 0.0137 mM for dicumarol (pH 7.5, 37°C); Mycobacterium tuberculosis [Han 2019]
- 0.01413 mM for (5E)-1-(3,5-dimethylphenyl)-5-(furan-2-ylmethylidene)pyrimidine-2,4,6(1H,3H,5H)-trione (versus acetyl-CoA, pH 7.5, 37°C, recombinant enzyme); Mycobacterium tuberculosis [Rani 2015]
- 0.0146 mM for 4-[[2,4-dimethoxy-5-(10H-phenoxazin-10-ylsulfonyl)phenyl]amino]-4-oxobutanoic acid (pH and temperature not specified in the publication); Streptococcus pneumoniae [Stokes 2012]
- 0.015 mM for 2'-[[([5-[(3-carboxypropanoyl)amino]-2,4-dimethoxyphenyl]sulfonyl)amino]methyl]biphenyl-4-carboxylic acid (pH 7.35, 22°C); Streptococcus pneumoniae [Green 2012]
- 0.015 mM for 4-[[2,4-dimethoxy-5-(10H-phenoxazin-10-ylsulfonyl)phenyl]amino]-4-oxobutanoic acid (pH 7.2, temperature not specified in the publication); Streptococcus pneumoniae [Buurman 2011]
- 0.015 mM for methyl 2-[([[5-(acetylamino)-2,4-dimethoxyphenyl]sulfonyl]amino)methyl]benzoate (pH 7.35, 22°C); Escherichia coli [Green 2012]
- 0.015 mM for N-[5-[(3-fluorophenyl)sulfamoyl]-2,4-dimethoxyphenyl]acetamide (pH 7.35, 22°C); Escherichia coli [Green 2012]
- 0.015 mM for N-[5-[ethyl(2-methylphenyl)sulfamoyl]-2,4-dimethoxyphenyl]acetamide (pH 7.35, 22°C); Escherichia coli [Green 2012]
- 0.016 mM for N-[2,4-dimethoxy-5-[phenyl(propan-2-yl)sulfamoyl]phenyl]acetamide (pH 7.35, 22°C); Haemophilus influenzae [Green 2012]
- 0.017 mM for N-[2,4-dimethoxy-5-[(3-methylphenyl)sulfamoyl]phenyl]acetamide (pH 7.35, 22°C); Escherichia coli [Green 2012]
- 0.018 mM for (5Z)-2-imino-5-[(2E)-3-(5-nitrofuran-2-yl)prop-2-en-1-ylidene]-1,3-thiazolidin-4-one (pH not specified in the publication, temperature not specified in the publication); Mycobacterium tuberculosis [Rani 2015]
- 0.02 mM for 4-([2,4-dimethoxy-5-[(2-methyl-3,4-dihydroquinolin-1(2H)-yl)sulfonyl]phenyl]amino)-4-oxobutanoic acid (pH 7.35, 22°C); Streptococcus pneumoniae [Green 2012]
- 0.02 mM for N-([2,4-dimethoxy-5-[(2-methyl-3,4-dihydroquinolin-1(2H)-yl)sulfonyl]phenyl]carbamoyl)glycine (pH 7.35, 22°C); Streptococcus pneumoniae [Green 2012]
- 0.02 mM for N-[2,4-dimethoxy-5-(phenylsulfamoyl)phenyl]acetamide (pH 7.35, 22°C); Escherichia coli [Green 2012]
- 0.02 mM for N-[5-[(2-bromobenzyl)sulfamoyl]-2,4-dimethoxyphenyl]acetamide (pH 7.35, 22°C); Haemophilus influenzae [Green 2012]
- 0.021 mM for N-[2,4-dimethoxy-5-[(4-methylphenyl)sulfamoyl]phenyl]acetamide (pH 7.35, 22°C); Escherichia coli [Green 2012]
- 0.02105 mM for (5-[(E)-[(2,5-dimethylphenyl)imino]methyl]furan-2-yl)(hydroxy)oxoammonium (pH 7.3, 37°C); Escherichia coli [Sharma 2016b]
- 0.0211 mM for (E)-N-(2,5-dimethylphenyl)-1-(5-nitrofuran-2-yl)methanimine (pH 7.6, 30°C, recombinant His6-tagged enzyme); Escherichia coli [Sharma 2015]
- 0.0215 mM for 4-[[2,4-dimethoxy-5-(10H-phenoxazin-10-ylsulfonyl)phenyl]amino]-4-oxobutanoic acid (pH and temperature not specified in the publication); Streptococcus pneumoniae [Stokes 2012]
- 0.02212 mM for (5E)-1-(3,5-dimethylphenyl)-5-(furan-2-ylmethylidene)pyrimidine-2,4,6(1H,3H,5H)-trione (versus alpha-D-glucosamine 1-phosphate, pH 7.5, 37°C, recombinant enzyme); Mycobacterium tuberculosis [Rani 2015]
- 0.0247 mM for N-[2,4-dimethoxy-5-(1,2,3,4-tetrahydroquinolin-2-ylsulfonyl)phenyl]-3-(2H-tetrazol-5-yl)propanamide (pH and temperature not specified in the publication); Streptococcus pneumoniae [Stokes 2012]
- 0.0249 mM for 3-fluoro-N-[1-(2-methylpropanoyl)-1,2,3,4-tetrahydroquinolin-6-yl]benzene-1-sulfonamide (pH 7.3, 37°C); Escherichia coli [Sharma 2016b]
- 0.0249 mM for 3-fluoro-N-[1-(2-methylpropanoyl)-1,2,3,4-tetrahydroquinolin-6-yl]benzenesulfonamide (pH 7.6, 30°C, recombinant His6-tagged enzyme); Escherichia coli [Sharma 2015]
- 0.025 mM for N-[5-[(4-fluorophenyl)sulfamoyl]-2,4-dimethoxyphenyl]acetamide (pH 7.35, 22°C); Escherichia coli [Green 2012]
- 0.0255 mM for 4-[[5-(diphenylsulfamoyl)-2,4-dimethoxyphenyl]amino]-4-oxobutanoic acid (pH and temperature not specified in the publication); Streptococcus pneumoniae [Stokes 2012]
- 0.03 mM for N-([2,4-dimethoxy-5-[(2-methyl-3,4-dihydroquinolin-1(2H)-yl)sulfonyl]phenyl]carbamothioyl)glycine (pH 7.35, 22°C); Streptococcus pneumoniae [Green 2012]
- 0.03 mM for N-[5-[(3-fluorophenyl)sulfamoyl]-2,4-dimethoxyphenyl]acetamide (pH 7.35, 22°C); Haemophilus influenzae [Green 2012]
- 0.0303 mM for (1R,2R)-2-[[5-(acridin-10(9H)-ylsulfonyl)-4-hydroxy-2-methoxyphenyl]carbamoyl]-3-methylcyclopropanecarboxylic acid (pH and temperature not specified in the publication); Streptococcus pneumoniae [Stokes 2012]
- 0.0318 mM for (5Z)-2-imino-5-[(2E)-3-(5-nitrofuran-2-yl)prop-2-en-1-ylidene]-1,3-thiazolidin-4-one (versus acetyl-CoA, pH 7.5, 37°C, recombinant enzyme); Mycobacterium tuberculosis [Rani 2015]
- 0.032 mM for N-[5-(acridin-10(9H)-ylsulfonyl)-2,4-dimethoxyphenyl]-2-(pyridin-4-yl)acetamide (pH and temperature not specified in the publication); Streptococcus pneumoniae [Stokes 2012]
- 0.0322 mM for 4-[[(2,6-dimethoxybenzoyl)oxy]imino]cyclohexa-2,5-dien-1-one (versus alpha-D-glucosamine 1-phosphate, pH 7.5, 37°C, recombinant enzyme); Mycobacterium tuberculosis [Rani 2015]
- 0.0369 mM for 4-[[2,4-dimethoxy-5-(10H-phenothiazin-10-ylsulfonyl)phenyl]amino]-4-oxobutanoic acid (pH and temperature not specified in the publication); Streptococcus pneumoniae [Stokes 2012]
- 0.04 mM for 4-([5-[(4-aminophenyl)(phenyl)sulfamoyl]-2,4-dimethoxyphenyl]amino)-4-oxobutanoic acid (pH 7.2, temperature not specified in the publication); Streptococcus pneumoniae [Buurman 2011]
- 0.04 mM for N-[2,4-dimethoxy-5-[(3-methylphenyl)sulfamoyl]phenyl]acetamide (pH 7.35, 22°C); Haemophilus influenzae [Green 2012]
- 0.04 mM for N-[5-([2-[4-(hydroxymethyl)piperidin-1-yl]benzyl]sulfamoyl)-2,4-dimethoxyphenyl]acetamide (pH 7.35, 22°C); Escherichia coli [Green 2012]
- 0.0402 mM for 4-([5-[(4-aminophenyl)(phenyl)sulfamoyl]-2,4-dimethoxyphenyl]amino)-4-oxobutanoic acid (pH and temperature not specified in the publication); Streptococcus pneumoniae [Stokes 2012]
- 0.0425 mM for (5Z)-2-imino-5-[(2E)-3-(5-nitrofuran-2-yl)prop-2-en-1-ylidene]-1,3-thiazolidin-4-one (versus alpha-D-glucosamine 1-phosphate, pH 7.5, 37°C, recombinant enzyme); Mycobacterium tuberculosis [Rani 2015]
- 0.0442 mM for terreic acid (pH 7.3, 37°C); Escherichia coli [Sharma 2016a]
- 0.04424 mM for terreic acid (pH 7.6, 30°C, recombinant enzyme); Escherichia coli [Sharma 2016c]
- 0.04424 mM for terreic acid (pH 7.6, 37°C); Escherichia coli [Sharma 2016a]
- 0.0466 mM for 4-[[4-hydroxy-2-methoxy-5-(1,2,3,4-tetrahydroquinolin-2-ylsulfonyl)phenyl]amino]-4-oxobutanoic acid (pH and temperature not specified in the publication); Streptococcus pneumoniae [Stokes 2012]
- 0.047 mM for N-[2,4-dimethoxy-5-[(4-methylphenyl)sulfamoyl]phenyl]acetamide (pH 7.35, 22°C); Haemophilus influenzae [Green 2012]
- 0.048 mM for 3-fluoro-N-[1-(2-methylpropanoyl)-1,2,3,4-tetrahydroquinolin-6-yl]benzene-1-sulfonamide (pH 7.3, 37°C); Haemophilus influenzae [Sharma 2016b]
- 0.048 mM for 4-([5-[bis(4-methylphenyl)sulfamoyl]-2,4-dimethoxyphenyl]amino)-4-oxobutanoic acid (pH and temperature not specified in the publication); Streptococcus pneumoniae [Stokes 2012]
- 0.0485 mM for 3-fluoro-N-[1-(2-methylpropanoyl)-1,2,3,4-tetrahydroquinolin-6-yl]benzenesulfonamide (pH 7.6, 30°C, recombinant His6-tagged enzyme); Haemophilus influenzae [Sharma 2015]
- 0.05 mM for 1-(2-[[([5-[(3-carboxypropanoyl)amino]-2,4-dimethoxyphenyl]sulfonyl)amino]methyl]phenyl)piperidine-4-carboxylic acid (pH 7.35, 22°C); Staphylococcus aureus [Green 2012]
- 0.0533 mM for 4-[[(2,6-dimethoxybenzoyl)oxy]imino]cyclohexa-2,5-dien-1-one (versus acetyl-CoA, pH 7.5, 37°C, recombinant enzyme); Mycobacterium tuberculosis [Rani 2015]
- 0.055 mM for 4-[[5-(dibenzo[b,f][1,4]oxazepin-10(11H)-ylsulfonyl)-2,4-dimethoxyphenyl]amino]-4-oxobutanoic acid (pH and temperature not specified in the publication); Streptococcus pneumoniae [Stokes 2012]
- 0.055 mM for methyl 2-[([[5-(acetylamino)-2,4-dimethoxyphenyl]sulfonyl]amino)methyl]benzoate (pH 7.35, 22°C); Haemophilus influenzae [Green 2012]
- 0.055 mM for N-[2,4-dimethoxy-5-[(2-methyl-3,4-dihydroquinolin-1(2H)-yl)sulfonyl]phenyl]acetamide (pH 7.35, 22°C); Streptococcus pneumoniae [Green 2012]
- 0.06 mM for N-[5-[(4-fluorophenyl)sulfamoyl]-2,4-dimethoxyphenyl]acetamide (pH 7.35, 22°C); Haemophilus influenzae [Green 2012]
- 0.065 mM for 4-[[(2,6-dimethoxybenzoyl)oxy]imino]cyclohexa-2,5-dien-1-one (pH not specified in the publication, temperature not specified in the publication); Mycobacterium tuberculosis [Rani 2015]
- 0.066 mM for [4-fluoro-3-[(E)-([5-[hydroxy(oxo)azaniumyl]furan-2-yl]methylidene)amino]phenyl](hydroxy)oxoammonium (pH 7.3, 37°C); Haemophilus influenzae [Sharma 2016b]
- 0.0661 mM for (E)-N-(2-fluoro-5-nitrophenyl)-1-(5-nitrofuran-2-yl)methanimine (pH 7.6, 30°C, recombinant His6-tagged enzyme); Haemophilus influenzae [Sharma 2015]
- 0.07 mM for N-[2,4-dimethoxy-5-(phenylsulfamoyl)phenyl]acetamide (pH 7.35, 22°C); Haemophilus influenzae [Green 2012]
- 0.07 mM for N-[5-([2-[4-(hydroxymethyl)piperidin-1-yl]benzyl]sulfamoyl)-2,4-dimethoxyphenyl]acetamide (pH 7.35, 22°C); Streptococcus pneumoniae [Green 2012]
- 0.079 mM for 5,7-dichloro-2-hydrazinylquinolin-8-ol (pH 7.3, 37°C); Haemophilus influenzae [Sharma 2016b]
- 0.0799 mM for 5,7-dichloro-2-hydrazinylquinolin-8-ol (pH 7.6, 30°C, recombinant His6-tagged enzyme); Haemophilus influenzae [Sharma 2015]
- 0.08 mM for N-[2,4-dimethoxy-5-(piperidin-1-ylsulfonyl)phenyl]acetamide (pH 7.35, 22°C); Escherichia coli [Green 2012]
- 0.08 mM for N-[5-([2-[4-(hydroxymethyl)piperidin-1-yl]benzyl]sulfamoyl)-2,4-dimethoxyphenyl]acetamide (pH 7.35, 22°C); Haemophilus influenzae [Green 2012]
- 0.08 mM for N-[5-[ethyl(2-methylphenyl)sulfamoyl]-2,4-dimethoxyphenyl]acetamide (pH 7.35, 22°C); Haemophilus influenzae [Green 2012]
- 0.09 mM for 2-([2,4-dimethoxy-5-[(2-methyl-3,4-dihydroquinolin-1(2H)-yl)sulfonyl]phenyl]amino)-2-oxoethyl acetate (pH 7.35, 22°C); Streptococcus pneumoniae [Green 2012]
- 0.09756 mM for terreic acid (pH 7.6, 30°C); Haemophilus influenzae [Sharma 2016c]
- 0.099 mM for (4Z)-4-(4-benzyloxybenzylidene)-2-(naphthalen-2-yl)-1,3-oxazol-5(4H)-one (30°C, pH not specified in the publication); Mycobacterium tuberculosis [Soni 2015]
- 0.1 mM for (5-[(E)-[(2,5-dimethylphenyl)imino]methyl]furan-2-yl)(hydroxy)oxoammonium (pH 7.3, 37°C); Haemophilus influenzae [Sharma 2016b]
- 0.1 mM for (E)-N-(2,5-dimethylphenyl)-1-(5-nitrofuran-2-yl)methanimine (pH 7.6, 30°C, recombinant His6-tagged enzyme); Haemophilus influenzae [Sharma 2015]
- 0.1 mM for 3-hydrazinylquinoline-2-thiol (pH 7.3, 37°C); Haemophilus influenzae [Sharma 2016b]
- 0.1 mM for 3-hydrazinylquinoline-2-thiol (pH 7.6, 30°C, recombinant His6-tagged enzyme); Haemophilus influenzae [Sharma 2015]
- 0.1 mM for N-[2,4-dimethoxy-5-[(2-methyl-3,4-dihydroquinolin-1(2H)-yl)sulfonyl]phenyl]methanesulfonamide (pH 7.35, 22°C); Escherichia coli [Green 2012]
- 0.11 mM for N-(2,4-dimethoxy-5-[[2-(piperidin-1-yl)benzyl]sulfamoyl]phenyl)acetamide (pH 7.35, 22°C); Streptococcus pneumoniae [Green 2012]
- 0.12 mM for N-(2,4-dimethoxy-5-[[2-(piperidin-1-yl)benzyl]sulfamoyl]phenyl)acetamide (pH 7.35, 22°C); Haemophilus influenzae [Green 2012]
- 0.13 mM for N-[5-[butyl(propan-2-yl)sulfamoyl]-2,4-dimethoxyphenyl]acetamide (pH 7.35, 22°C); Escherichia coli [Green 2012]
- 0.2 mM for (2E)-4-([2,4-dimethoxy-5-[(2-methyl-3,4-dihydroquinolin-1(2H)-yl)sulfonyl]phenyl]amino)-4-oxobut-2-enoic acid (above, pH 7.35, 22°C); Staphylococcus aureus [Green 2012]
- 0.2 mM for 2-([2,4-dimethoxy-5-[(2-methyl-3,4-dihydroquinolin-1(2H)-yl)sulfonyl]phenyl]amino)-2-oxoethyl acetate (above, pH 7.35, 22°C); Staphylococcus aureus [Green 2012]
- 0.2 mM for 4-([2,4-dimethoxy-5-[(2-methyl-3,4-dihydroquinolin-1(2H)-yl)sulfonyl]phenyl]amino)-4-oxobutanoic acid (above, pH 7.35, 22°C); Staphylococcus aureus [Green 2012]
- 0.2 mM for 4-([4-hydroxy-2-methoxy-5-[(2-methyl-3,4-dihydroquinolin-1(2H)-yl)sulfonyl]phenyl]amino)-4-oxobutanoic acid (above, pH 7.2, temperature not specified in the publication); Staphylococcus aureus [Buurman 2011]
- 0.2 mM for 4-([5-[(4-aminophenyl)(phenyl)sulfamoyl]-2,4-dimethoxyphenyl]amino)-4-oxobutanoic acid (above, pH 7.2, temperature not specified in the publication); Staphylococcus aureus [Buurman 2011]
- 0.2 mM for 4-[(2,4-dimethoxy-5-[[2-(piperidin-1-yl)benzyl]sulfamoyl]phenyl)amino]-4-oxobutanoic acid (above, pH 7.35, 22°C); Staphylococcus aureus [Green 2012]
- 0.2 mM for 4-[(5-[[2-(4-[[(carboxyacetyl)oxy]methyl]piperidin-1-yl)benzyl]sulfamoyl]-2,4-dimethoxyphenyl)amino]-4-oxobutanoic acid (above, pH 7.35, 22°C); Staphylococcus aureus [Green 2012]
- 0.2 mM for 4-[2-([2,4-dimethoxy-5-[(2-methyl-3,4-dihydroquinolin-1(2H)-yl)sulfonyl]phenyl]amino)-2-oxoethoxy]benzoic acid (above, pH 7.35, 22°C); Staphylococcus aureus, Haemophilus influenzae, Escherichia coli, Streptococcus pneumoniae [Green 2012]
- 0.2 mM for 4-[[2,4-dimethoxy-5-(10H-phenoxazin-10-ylsulfonyl)phenyl]amino]-4-oxobutanoic acid (above, pH 7.2, temperature not specified in the publication); Staphylococcus aureus [Buurman 2011]
- 0.2 mM for 4-[[5-([2-[4-(hydroxymethyl)piperidin-1-yl]benzyl]sulfamoyl)-2,4-dimethoxyphenyl]amino]-4-oxobutanoic acid (above, pH 7.35, 22°C); Staphylococcus aureus [Green 2012]
- 0.2 mM for [2-([2,4-dimethoxy-5-[(2-methyl-3,4-dihydroquinolin-1(2H)-yl)sulfonyl]phenyl]amino)-2-oxoethoxy]acetic acid (above, pH 7.35, 22°C); Staphylococcus aureus [Green 2012]
- 0.2 mM for [[2-([2,4-dimethoxy-5-[(2-methyl-3,4-dihydroquinolin-1(2H)-yl)sulfonyl]phenyl]amino)-2-oxoethyl]sulfanyl]acetic acid (above, pH 7.35, 22°C); Staphylococcus aureus, Streptococcus pneumoniae [Green 2012]

References:
[Green 2012] Green, O.M.; McKenzie, A.R.; Shapiro, A.B.; Otterbein, L.; Ni, H.; Patten, A.; Stokes, S.; Albert, R.; Kawatkar, S.; Breed, J. Inhibitors of acetyltransferase domain of N-acetylglucosamine-1-phosphate-uridyltransferase/glucosamine-1-phosphate-acetyltransferase (GlmU). Part 1: Hit to lead evaluation of a novel arylsulfonamide series (2012), Bioorg. Med. Chem. Lett., 22, 1510-1519.
[Stokes 2012] Stokes, S.S.; Albert, R.; Buurman, E.T.; Andrews, B.; Shapiro, A.B.; Green, O.M.; McKenzie, A.R.; Otterbein, L.R. Inhibitors of the acetyltransferase domain of N-acetylglucosamine-1-phosphate-uridylyltransferase/glucosamine-1-phosphate-acetyltransferase (GlmU). Part 2: Optimization of physical properties leading to antibacterial aryl sulfonamides (2012), Bioorg. Med. Chem. Lett., 22, 7019-7023.
[Buurman 2011] Buurman, E.T.; Andrews, B.; Gao, N.; Hu, J.; Keating, T.A.; Lahiri, S.; Otterbein, L.R.; Patten, A.D.; Stokes, S.S.; Shapiro, A.B. In vitro validation of acetyltransferase activity of GlmU as an antibacterial target in Haemophilus influenzae (2011), J. Biol. Chem., 286, 40734-40742.
[Sharma 2015] Sharma, R.; Rani, C.; Mehra, R.; Nargotra, A.; Chib, R.; Rajput, V.; Kumar, S.; Singh, S.; Sharma, P.; Khan, I. Identification and characterization of novel small molecule inhibitors of the acetyltransferase activity of Escherichia coli N-acetylglucosamine-1-phosphate-uridyltransferase/glucosamine-1-phosphate-acetyltransferase (GlmU) (2015), Appl. Microbiol. Biotechnol., 100, 3071-3085.
[Mehra 2014] Mehra, R.; Sharma, R.; Khan, I.; Nargotra, A. Identification and optimization of Escherichia coli GlmU inhibitors: An in silico approach with validation thereof (2014), Eur. J. Med. Chem., 92, 78-90.
[Sharma 2016a] Sharma, R.; Lambu, M.R.; Jamwal, U.; Rani, C.; Chib, R.; Wazir, P.; Mukherjee, D.; Chaubey, A.; Khan, I.A. Escherichia coli N-acetylglucosamine-1-phosphate-uridyltransferase/glucosamine-1-phosphate-acetyltransferase (GlmU) inhibitory activity of terreic acid isolated from Aspergillus terreus (2016), J. Biomol. Screen., 21, 342-353.
[Soni 2015] Soni, V.; Upadhayay, S.; Suryadevara, P.; Samla, G.; Singh, A.; Yogeeswari, P.; Sriram, D.; Nandicoori, V.K. Depletion of M. tuberculosis GlmU from infected murine lungs effects the clearance of the pathogen (2015), PLoS Pathog., 11, e1005235.
[Rani 2015] Rani, C.; Mehra, R.; Sharma, R.; Chib, R.; Wazir, P.; Nargotra, A.; Khan, I.A. High-throughput screen identifies small molecule inhibitors targeting acetyltransferase activity of Mycobacterium tuberculosis GlmU (2015), Tuberculosis, 95, 664-677.
[Sharma 2016b] Sharma, R.; Rani, C.; Mehra, R.; Nargotra, A.; Chib, R.; Rajput, V.; Kumar, S.; Singh, S.; Sharma, P.; Khan, I. Identification and characterization of novel small molecule inhibitors of the acetyltransferase activity of Escherichia coli N-acetylglucosamine-1-phosphate-uridyltransferase/glucosamine-1-phosphate-acetyltransferase (GlmU) (2016), Appl. Microbiol. Biotechnol., 100, 3071-3085 .
[Han 2019] Han, X.; Chen, C.; Yan, Q.; Jia, L.; Taj, A.; Ma, Y. Action of dicumarol on glucosamine-1-phosphate acetyltransferase of GlmU and Mycobacterium tuberculosis (2019), Front. Microbiol., 10, 1799 .
[Sharma 2016c] Sharma, R.; Lambu, M.R.; Jamwal, U.; Rani, C.; Chib, R.; Wazir, P.; Mukherjee, D.; Chaubey, A.; Khan, I.A. Escherichia coli N-acetylglucosamine-1-phosphate-uridyltransferase/glucosamine-1-phosphate-acetyltransferase (GlmU) inhibitory activity of terreic acid isolated from Aspergillus terreus (2016), J. Biomol. Screen., 21, 342-353 .